Organism: Bos taurus
Type: enzyme
General function: Involved in sequence-specific DNA binding
Specific function: Ligand-activated transcription factor. Activated by high concentrations of 9-cis-retinoic acid and all-trans-retinoic acid, but not by dexamethasone, cortisol or progesterone (in vitro). Regulation of the apolipoprotein A-I gene transcription. Binds to DNA site A (By similarity).

## Associated metabolites
Zinc

Protein: COUP transcription factor 2 (gene NR2F2, UniProt Q9TTR7, BMDBP02405)